beta-ureidopropionase / N-carbamoyl-L-amino-acid hydrolase
KEGG ortholog K06016
Symbol: pydC
EC: 3.5.1.6, 3.5.1.87

## Reactions catalysed
- 3-Ureidopropionate + H2O <=> beta-Alanine + CO2 + Ammonia (R00905)
- (R)-3-Ureidoisobutyrate + H2O <=> (R)-3-Amino-2-methylpropanoate + CO2 + Ammonia (R04666)

## Pathways
- Pyrimidine metabolism (map00240)
- beta-Alanine metabolism (map00410)
- Pantothenate and CoA biosynthesis (map00770)
- Metabolic pathways (map01100)

## Modules
- Pyrimidine degradation, uracil => beta-alanine, thymine => 3-aminoisobutanoate (M00046)

## Functional classification
- Enzymes > 3. Hydrolases > 3.5  Acting on carbon-nitrogen bonds, other than peptide bonds > 3.5.1  In linear amides > 3.5.1.6  beta-ureidopropionase
- Enzymes > 3. Hydrolases > 3.5  Acting on carbon-nitrogen bonds, other than peptide bonds > 3.5.1  In linear amides > 3.5.1.87  N-carbamoyl-L-amino-acid hydrolase

## Genes in model organisms
- Pseudomonas aeruginosa PAO1: PA0444

## Cross-references
- COG: COG0624
- GO: 0003837 0050538

## References
- Martinez-Rodriguez S et al. Molecular cloning and biochemical characterization of L-N-carbamoylase from Sinorhizobium meliloti CECT4114. J Mol Microbiol Biotechnol 9:16-25 (2005) doi:10.1159/000088142
- Hidese R et al. Pseudomonas putida PydR, a RutR-like transcriptional regulator, represses the dihydropyrimidine dehydrogenase gene in the pyrimidine reductive catabolic pathway. J Biochem 152:341-6 (2012) doi:10.1093/jb/mvs079
- Watabe K et al. Cloning and sequencing of the genes involved in the conversion of 5-substituted hydantoins to the corresponding L-amino acids from the native plasmid of  Pseudomonas sp. strain NS671. J Bacteriol 174:962-9 (1992) PMID:1732229
